Capravirine (USAN/INN)
KEGG drug D03371

Properties
  Formula: C20H20Cl2N4O2S
  Exact mass: 450.0684
  Mol weight: 451.37

Efficacy
  Antiviral, Reverse transcriptase inhibitor

Targets
  HIV-1 reverse transcriptase

Pathways of the targets
  Viral genome structure (ko03230)
  Viral replication (ko03240)
  Viral life cycle - HIV-1 (ko03250)

Class
  Antiviral
  DG01889  Non-nucleoside reverse transcriptase inhibitor (NNRTI)
  DG03107  Anti-HIV agent
  DG01656  HIV reverse transcriptase inhibitor

Classification
  Drug groups > Antiviral > DG01889  Non-nucleoside reverse transcriptase inhibitor (NNRTI)
  Drug groups > Antiviral > DG03107  Anti-HIV agent > DG01656  HIV reverse transcriptase inhibitor
  Antimicrobials > Antivirals > Genome replication inhibitor > HIV reverse transcriptase inhibitor

Cross-references
  CAS: 178979-85-6
  PubChem: 17397520
  PDB-CCD: S11[PDBj]
  LigandBox: D03371
